RHEA:45412: prostaglandin D2-1-glycerol ester + H2O = prostaglandin D2 + glycerol + H(+)

Participants:
- prostaglandin D2-1-glycerol ester [prostaglandin D2 1-glyceryl ester]: CHEBI:85232; formula C23H38O7, charge 0; SMILES CCCCC[C@H](O)/C=C/[C@H]1C(=O)C[C@H](O)[C@@H]1C/C=C\CCCC(=O)OCC(O)CO
- H2O [water]: CHEBI:15377; formula H2O, charge 0; SMILES O
- prostaglandin D2 [prostaglandin D2(1−)]: CHEBI:57406; formula C20H31O5, charge -1; SMILES CCCCC[C@H](O)/C=C/[C@H]1C(=O)C[C@H](O)[C@@H]1C/C=C\CCCC(=O)[O-]
- glycerol: CHEBI:17754; formula C3H8O3, charge 0; SMILES OCC(O)CO
- H(+) [hydron]: CHEBI:15378; formula H, charge 1; SMILES [H+]
Reaction SMILES (left to right): CCCCC[C@H](O)/C=C/[C@H]1C(=O)C[C@H](O)[C@@H]1C/C=C\CCCC(=O)OCC(O)CO.[H]O[H]>>CCCCC[C@H](O)/C=C/[C@H]1C(=O)C[C@H](O)[C@@H]1C/C=C\CCCC(=O)[O-].OCC(O)CO.[H+]
Status: approved, chemically balanced.

Enzymes curated in Swiss-Prot (9 proteins, 6 organisms):
- Homo sapiens (Human): ABHD16A, Phosphatidylserine lipase ABHD16A (O95870; physiological direction left-to-right; experimental; PMID:25290914); MGLL, Monoglyceride lipase (Q99685; physiological direction left-to-right; experimental; PMID:24368842)
- Bos taurus (Bovine): ABHD16A, Phosphatidylserine lipase ABHD16A (Q1JPD2; by similarity)
- Macaca fascicularis (Crab-eating macaque) (Cynomolgus monkey): ABHD16A, Phosphatidylserine lipase ABHD16A (Q4R8P0; by similarity)
- Mus musculus (Mouse): Mgll, Monoglyceride lipase (O35678; physiological direction left-to-right; by similarity); Abhd16a, Phosphatidylserine lipase ABHD16A (Q9Z1Q2; by similarity)
- Pongo abelii (Sumatran orangutan) (Pongo pygmaeus abelii): ABHD16A, Phosphatidylserine lipase ABHD16A (Q5R6S0; by similarity)
- Rattus norvegicus (Rat): Abhd16a, Phosphatidylserine lipase ABHD16A (Q6MG55; by similarity); Mgll, Monoglyceride lipase (Q8R431; by similarity)

Literature: PMID:25290914, PMID:24368842
